Quercetin (part 5 of 13)
Homo sapiens, Comparative Toxicogenomics Database, MeSH D011794

- benzyloxycarbonylleucyl-leucyl-leucine aldehyde inhibits the reaction [Quercetin results in decreased expression of ERBB2 protein] (PMID 18655187)
- [Deoxyglucose co-treated with Quercetin] results in increased ubiquitination of ERBB2 protein (PMID 18655187)
- Deoxyglucose inhibits the reaction [Quercetin promotes the reaction [ERBB2 protein binds to HSP90AA1 protein]] (PMID 18655187)
- ferrous sulfate inhibits the reaction [Quercetin promotes the reaction [ERBB2 protein binds to HSP90AA1 protein]] (PMID 18655187)
- ferrous sulfate inhibits the reaction [Quercetin results in decreased expression of and results in increased ubiquitination of ERBB2 protein] (PMID 18655187)
- geldanamycin inhibits the reaction [Quercetin promotes the reaction [ERBB2 protein binds to HSP90AA1 protein]] (PMID 18655187)
- [Glucose deficiency co-treated with Quercetin] results in increased ubiquitination of ERBB2 protein (PMID 18655187)
- Glucose deficiency inhibits the reaction [Quercetin promotes the reaction [ERBB2 protein binds to HSP90AA1 protein]] (PMID 18655187)
- Quercetin inhibits the reaction [TGFA protein results in increased phosphorylation of ERBB2 protein] (PMID 12888923)
- Quercetin promotes the reaction [ERBB2 protein binds to HSP90AA1 protein] (PMID 18655187)
- Quercetin promotes the reaction [geldanamycin results in decreased expression of and results in increased ubiquitination of ERBB2 protein] (PMID 18655187)
- Quercetin promotes the reaction [ST13 protein modified form binds to and results in increased ubiquitination of ERBB2 protein] (PMID 18655187)
- Quercetin results in decreased expression of and results in decreased phosphorylation of ERBB2 protein (PMID 12888923)
- ST13 protein modified form affects the reaction [Quercetin results in increased ubiquitination of ERBB2 protein] (PMID 18655187)
- Quercetin inhibits the reaction [TGFA protein results in increased phosphorylation of ERBB3 protein] (PMID 12888923)
- Quercetin results in decreased expression of and results in decreased phosphorylation of ERBB3 protein (PMID 12888923)
- [bisphenol A co-treated with Quercetin metabolite] results in increased expression of ESR1 mRNA (PMID 36982678)
- [bisphenol A co-treated with Quercetin] results in increased expression of ESR1 mRNA (PMID 36982678)
- ESR1 protein results in increased susceptibility to Quercetin (PMID 19194971)
- [ESR1 protein results in increased susceptibility to Quercetin] which results in increased cleavage of PARP1 protein (PMID 19194971)
- Estradiol affects the reaction [Quercetin results in increased activity of ESR1 protein] (PMID 16118406)
- [Fulvestrant binds to and results in decreased activity of ESR1 protein] inhibits the reaction [Quercetin results in increased activity of ESR1 protein] (PMID 22613215)
- Quercetin binds to and results in increased activity of ESR1 protein (PMID 11502892, 15182386, 15937998)
- Quercetin inhibits the reaction [Estradiol results in increased activity of ESR1 protein] (PMID 22613215)
- Quercetin promotes the reaction [ESR1 protein alternative form binds to ESR1 protein alternative form] (PMID 19233257)
- SB 203580 inhibits the reaction [[ESR1 protein results in increased susceptibility to Quercetin] which results in increased cleavage of PARP1 protein] (PMID 19194971)
- Tamoxifen affects the reaction [Quercetin affects the expression of ESR1 mRNA alternative form] (PMID 32530119)
- Tamoxifen promotes the reaction [Quercetin results in decreased expression of ESR1 mRNA] (PMID 32530119)
- ESR2 protein results in increased susceptibility to Quercetin (PMID 21732360)
- [ESR2 protein results in increased susceptibility to Quercetin] which results in increased cleavage of PARP1 protein (PMID 21732360)
- [ESR2 protein results in increased susceptibility to Quercetin] which results in increased expression of PTEN protein (PMID 21732360)
- Estradiol affects the reaction [Quercetin results in increased activity of ESR2 protein] (PMID 16118406)
- Quercetin binds to and results in increased activity of ESR2 protein (PMID 11502892, 15182386, 15937998)
- Quercetin promotes the reaction [Estradiol results in increased activity of ESR2 protein] (PMID 22613215)
- SB 203580 inhibits the reaction [[ESR2 protein results in increased susceptibility to Quercetin] which results in increased cleavage of PARP1 protein] (PMID 21732360)
- Tamoxifen promotes the reaction [Quercetin results in decreased expression of ESR2 mRNA] (PMID 32530119)
- [Cisplatin co-treated with Quercetin] results in increased expression of ETS2 mRNA (PMID 27514524)
- Quercetin inhibits the reaction [F2 protein results in increased abundance of Adenosine Diphosphate] (PMID 15342215)
- Quercetin inhibits the reaction [F2 protein results in increased abundance of Adenosine Triphosphate] (PMID 15342215)
- Quercetin inhibits the reaction [F2 protein results in increased expression of SELP protein] (PMID 14628445)
- Quercetin inhibits the reaction [F2 protein results in increased localization of Calcium] (PMID 19814731)
- Quercetin inhibits the reaction [IL1B protein results in increased activity of F3 protein] (PMID 12871381)
- Quercetin inhibits the reaction [Lipopolysaccharides results in increased activity of F3 protein] (PMID 12871381)
- Quercetin inhibits the reaction [TNF protein results in increased activity of F3 protein] (PMID 12871381)
- Quercetin inhibits the reaction [[Methionine deficiency co-treated with Choline deficiency] results in decreased expression of FABP1 mRNA] (PMID 25712622)
- [Quercetin co-treated with Ascorbic Acid] results in decreased expression of FABP6 mRNA (PMID 17639512)
- Quercetin promotes the reaction [TNFSF10 protein affects the localization of FADD protein] (PMID 17876056)
- 2-(2-amino-3-methoxyphenyl)-4H-1-benzopyran-4-one inhibits the reaction [Quercetin results in increased expression of FASLG protein] (PMID 21165570)
- [bisphenol A co-treated with Quercetin metabolite] results in increased expression of FASLG mRNA (PMID 36982678)
- [bisphenol A co-treated with Quercetin] results in increased expression of FASLG mRNA (PMID 36982678)
- pyrazolanthrone inhibits the reaction [Quercetin results in increased expression of FASLG protein] (PMID 21165570)
- Quercetin inhibits the reaction [[Fatty Acids co-treated with INS protein] results in increased expression of FASN mRNA] (PMID 24648896)
- Quercetin inhibits the reaction [[Fatty Acids co-treated with INS protein] results in increased expression of FASN protein] (PMID 24648896)
- Quercetin inhibits the reaction [Glucose results in increased expression of FASN protein] (PMID 23647015)
- Quercetin inhibits the reaction [Sodium Chloride results in increased expression of FGF2 mRNA] (PMID 26800359)
- [Quercetin co-treated with Ascorbic Acid] results in decreased expression of FMO1 mRNA (PMID 17639512)
- [Quercetin co-treated with Ascorbic Acid] results in decreased expression of FMO5 mRNA (PMID 17639512)
- Quercetin inhibits the reaction [TGFB1 protein results in increased expression of FN1 protein] (PMID 22871832)
- 2-(2-amino-3-methoxyphenyl)-4H-1-benzopyran-4-one inhibits the reaction [Quercetin results in increased expression of FOS mRNA] (PMID 15090535)
- AG 1879 inhibits the reaction [Quercetin results in increased expression of FOS protein] (PMID 15090535)
- [Arachidonic Acid co-treated with Quercetin co-treated with benzyloxycarbonylleucyl-leucyl-leucine aldehyde] results in decreased expression of FOS protein (PMID 20551291)
- Arachidonic Acid inhibits the reaction [Quercetin results in increased expression of FOS protein] (PMID 20551291)
- [Cisplatin co-treated with Quercetin] results in increased expression of FOS mRNA (PMID 27514524)
- Cisplatin promotes the reaction [Quercetin results in increased expression of FOS protein] (PMID 16082193)
- Cycloheximide inhibits the reaction [Quercetin results in increased expression of FOS protein] (PMID 15090535)
- GPER1 protein affects the reaction [Quercetin results in increased expression of FOS protein] (PMID 15090535)
- MAPK3 gene mutant form inhibits the reaction [Quercetin results in increased expression of FOS protein] (PMID 15090535)
- MEN1 protein inhibits the reaction [Quercetin results in increased expression of FOS mRNA] (PMID 15090535)
- Pertussis Toxin inhibits the reaction [Quercetin results in increased expression of FOS protein] (PMID 15090535)
- Quercetin inhibits the reaction [FOS protein binds to PTGS2 promoter] (PMID 21857970)
- Quercetin inhibits the reaction [IL1B protein results in increased expression of FOS mRNA] (PMID 18982426)
- Quercetin promotes the reaction [Cisplatin results in increased expression of FOS protein] (PMID 16082193)
- RTKI cpd inhibits the reaction [Quercetin results in increased expression of FOS protein] (PMID 15090535)
- Quercetin inhibits the reaction [[Methionine deficiency co-treated with Choline deficiency] results in decreased expression of FOXA1 mRNA] (PMID 25712622)
- Quercetin inhibits the reaction [Hydrogen Peroxide results in increased expression of FOXO3 protein] (PMID 25108166)
- [Quercetin co-treated with Ascorbic Acid] results in increased expression of FZD2 mRNA (PMID 17639512)
- FZD4 protein inhibits the reaction [Quercetin results in decreased expression of MYC protein] (PMID 34219513)
- FZD4 protein inhibits the reaction [Quercetin results in decreased expression of WNT5A protein] (PMID 34219513)
- FZD4 protein promotes the reaction [Lithium Chloride inhibits the reaction [Quercetin results in decreased expression of MYC protein]] (PMID 34219513)
- FZD4 protein promotes the reaction [Lithium Chloride inhibits the reaction [Quercetin results in decreased expression of WNT5A protein]] (PMID 34219513)
- [Quercetin co-treated with Ascorbic Acid] results in decreased expression of G0S2 mRNA (PMID 17639512)
- G3BP1 protein inhibits the reaction [Quercetin results in decreased expression of HK2 protein] (PMID 35945655)
- G3BP1 protein inhibits the reaction [Quercetin results in decreased expression of LDHA protein] (PMID 35945655)
- G3BP1 protein inhibits the reaction [Quercetin results in decreased expression of PKM protein] (PMID 35945655)
- G3BP1 protein inhibits the reaction [Quercetin results in decreased expression of YWHAZ protein] (PMID 35945655)
- Quercetin inhibits the reaction [HGF protein results in increased phosphorylation of GAB1 protein] (PMID 25971889)
- [bisphenol A co-treated with Quercetin] results in decreased expression of GADD45A mRNA (PMID 36982678)
- Quercetin inhibits the reaction [Aclarubicin results in increased expression of GATA1 mRNA] (PMID 10656287)
- Quercetin inhibits the reaction [Butyric Acid results in increased expression of GATA1 mRNA] (PMID 10656287)
- [clivorine co-treated with Quercetin] results in increased expression of GCLC mRNA (PMID 25881548)
- pyrazolanthrone inhibits the reaction [[clivorine co-treated with Quercetin] results in increased expression of GCLC mRNA] (PMID 25881548)
- pyrazolanthrone inhibits the reaction [Quercetin promotes the reaction [Acetaminophen results in increased expression of GCLC mRNA]] (PMID 25881548)
- pyrazolanthrone inhibits the reaction [Quercetin results in increased expression of GCLC mRNA] (PMID 25881548)
- pyrazolanthrone inhibits the reaction [Quercetin results in increased expression of GCLC protein] (PMID 25881548)
- Quercetin promotes the reaction [Acetaminophen results in increased expression of GCLC mRNA] (PMID 25881548)
- [Acetaminophen co-treated with Quercetin] results in increased expression of GCLM mRNA (PMID 25881548)
- pyrazolanthrone inhibits the reaction [[Acetaminophen co-treated with Quercetin] results in increased expression of GCLM mRNA] (PMID 25881548)
- pyrazolanthrone inhibits the reaction [Quercetin inhibits the reaction [clivorine results in decreased expression of GCLM mRNA]] (PMID 25881548)
- pyrazolanthrone inhibits the reaction [Quercetin results in increased expression of GCLM mRNA] (PMID 25881548)
- pyrazolanthrone inhibits the reaction [Quercetin results in increased expression of GCLM protein] (PMID 25881548)
- Quercetin inhibits the reaction [clivorine results in decreased expression of GCLM mRNA] (PMID 25881548)
- SB 203580 inhibits the reaction [Quercetin results in increased expression of GCLM mRNA] (PMID 22197970)
- [SHH protein co-treated with Quercetin] results in increased expression of GLI1 protein (PMID 33070227)
- SHH protein inhibits the reaction [Quercetin results in decreased expression of GLI2 protein] (PMID 33070227)
- Strychnine promotes the reaction [Quercetin results in decreased activity of GLRA1 protein] (PMID 20719748)
- [Quercetin co-treated with Ascorbic Acid] results in decreased expression of GLS mRNA (PMID 17639512)
- [bisphenol A co-treated with Quercetin metabolite] results in increased expression of GML mRNA (PMID 36982678)
- [bisphenol A co-treated with Quercetin] results in increased expression of GML mRNA (PMID 36982678)
- Tamoxifen inhibits the reaction [Quercetin results in increased expression of GPER1 mRNA] (PMID 32530119)
- Quercetin binds to and results in increased activity of GPR35 protein (PMID 20919992)
- Quercetin inhibits the reaction [Isoniazid results in increased expression of GPT protein] (PMID 31332904)
- [Quercetin co-treated with Cisplatin] results in increased expression of GPX1 mRNA (PMID 24999622)
- SB 203580 inhibits the reaction [Quercetin results in increased expression of GPX1 mRNA] (PMID 22197970)
- [Quercetin co-treated with Ascorbic Acid] results in increased expression of GPX2 mRNA (PMID 17639512)
- [Quercetin co-treated with Paraquat] results in increased expression of GPX5 mRNA (PMID 22996356)
- Quercetin inhibits the reaction [Lipopolysaccharides results in increased cleavage of GSDMD protein] (PMID 34791735)
- Quercetin promotes the reaction [Acetylcysteine inhibits the reaction [Lipopolysaccharides results in increased cleavage of GSDMD protein]] (PMID 34791735)
- Quercetin promotes the reaction [arctigenin results in decreased phosphorylation of GSK3B protein] (PMID 25380086)
- Quercetin inhibits the reaction [Silver analog results in increased activity of GSR protein] (PMID 27113704)
- Quercetin inhibits the reaction [tert-Butylhydroperoxide results in increased activity of GSR protein] (PMID 16126241)
- SB 203580 inhibits the reaction [Quercetin results in increased expression of GSR mRNA] (PMID 22197970)
- [Quercetin co-treated with Ascorbic Acid] results in decreased expression of GSTA1 mRNA (PMID 17639512)
- [Quercetin co-treated with kaempferol] results in increased expression of GSTM2 mRNA (PMID 25111660)
- Quercetin inhibits the reaction [Quercetin results in increased expression of GSTP1 mRNA] (PMID 21256954)
- SB 203580 inhibits the reaction [Quercetin results in increased expression of GSTP1 mRNA] (PMID 22197970)
- [Paraquat co-treated with Quercetin] results in increased expression of GSTZ1 mRNA (PMID 22996356)
- [Quercetin co-treated with Ascorbic Acid] results in decreased expression of GTF2H1 mRNA (PMID 17639512)
- Quercetin inhibits the reaction [Tetradecanoylphorbol Acetate results in decreased expression of GYPA protein] (PMID 20523355)
- Quercetin inhibits the reaction [Cisplatin results in increased expression of H2AX protein modified form] (PMID 24999622)
- 2-(2-amino-3-methoxyphenyl)-4H-1-benzopyran-4-one inhibits the reaction [Quercetin results in decreased acetylation of H3-4 protein] (PMID 18377872)
- 2-(2-amino-3-methoxyphenyl)-4H-1-benzopyran-4-one inhibits the reaction [Quercetin results in increased activity of HAT1 protein] (PMID 21165570)
- pyrazolanthrone inhibits the reaction [Quercetin results in increased activity of HAT1 protein] (PMID 21165570)
- Quercetin inhibits the reaction [HBB gene polymorphism results in increased susceptibility to 2-amino-1-methyl-6-phenylimidazo(4,5-b)pyridine] (PMID 14691983)
- Quercetin inhibits the reaction [Sodium Chloride results in increased expression of HBEGF mRNA] (PMID 26800359)
- [Quercetin co-treated with Ascorbic Acid] results in decreased expression of HEPH mRNA (PMID 17639512)
- Quercetin inhibits the reaction [Hydrogen Peroxide results in increased expression of HES1 protein] (PMID 25108166)
- [Quercetin co-treated with dinitrophenyl-human serum albumin conjugate] affects the secretion of HEXB protein (PMID 31672514)
- Quercetin inhibits the reaction [HGF protein promotes the reaction [bis(sulfosuccinimidyl)suberate promotes the reaction [MET protein binds to MET protein]]] (PMID 25971889)
- Quercetin inhibits the reaction [HGF protein results in increased expression of and results in increased phosphorylation of MET protein] (PMID 25971889)
- Quercetin inhibits the reaction [HGF protein results in increased phosphorylation of MET protein] (PMID 19244381)
- Quercetin inhibits the reaction [HGF protein results in increased phosphorylation of PTK2 protein] (PMID 25971889)
- Ascorbic Acid inhibits the reaction [Quercetin results in increased expression of HIF1A protein] (PMID 17364964)
- Cycloheximide inhibits the reaction [Quercetin results in increased expression of HIF1A protein] (PMID 19958256)
- ferric citrate inhibits the reaction [Quercetin results in increased expression of HIF1A mRNA] (PMID 17364964)
- ferric citrate inhibits the reaction [Quercetin results in increased expression of HIF1A protein] (PMID 17364964)
- ferrous sulfate inhibits the reaction [Quercetin results in increased expression of HIF1A protein] (PMID 17973296)
- Iron inhibits the reaction [Quercetin results in increased expression of and affects the localization of HIF1A protein] (PMID 19729006)
- Iron inhibits the reaction [Quercetin results in increased expression of HIF1A protein] (PMID 17973296)
- Quercetin inhibits the reaction [benzyloxycarbonylleucyl-leucyl-leucine aldehyde promotes the reaction [HIF1A protein binds to VHL protein]] (PMID 17973296)
- Quercetin inhibits the reaction [HIF1A protein binds to VHL protein] (PMID 17973296)
- Quercetin inhibits the reaction [Hydrogen Peroxide results in increased expression of HIF1A protein] (PMID 25108166)
- Quercetin inhibits the reaction [Oxygen deficiency results in increased expression of HIF1A mRNA] (PMID 11424089)
- Quercetin promotes the reaction [Oxygen deficiency results in increased expression of HIF1A protein] (PMID 20153296)
- [Quercetin results in decreased abundance of Iron] which results in increased expression of HIF1A protein (PMID 17364964)
- Quercetin results in decreased ubiquitination of and results in increased expression of HIF1A protein (PMID 17973296)
- [Quercetin results in increased activity of SIRT1 protein] which results in increased expression of HIF1A protein (PMID 22245592)
- Quercetin results in increased expression of and affects the localization of HIF1A protein (PMID 19729006)
- Quercetin results in increased expression of and results in decreased degradation of and results in increased activity of and results in increased localization of HIF1A protein (PMID 12054621)
- Quercetin results in increased expression of and results in increased activity of HIF1A protein (PMID 19958256)
- Quercetin results in increased stability of and results in increased expression of HIF1A protein (PMID 17364964)
- Quercetin inhibits the reaction [Aclarubicin results in increased expression of HMBS mRNA] (PMID 10656287)
- Quercetin inhibits the reaction [Butyric Acid results in increased expression of HMBS mRNA] (PMID 10656287)
- [2-(2-amino-3-methoxyphenyl)-4H-1-benzopyran-4-one co-treated with SB 203580] inhibits the reaction [Quercetin results in increased activity of HMOX1 protein] (PMID 17433488)
- 2-(2-amino-3-methoxyphenyl)-4H-1-benzopyran-4-one inhibits the reaction [Quercetin promotes the reaction [Ethanol results in increased activity of HMOX1 protein]] (PMID 17433488)
- 2-(2-amino-3-methoxyphenyl)-4H-1-benzopyran-4-one inhibits the reaction [Quercetin results in increased activity of HMOX1 protein] (PMID 17433488)
- 2-(2-amino-3-methoxyphenyl)-4H-1-benzopyran-4-one promotes the reaction [SB 203580 inhibits the reaction [Quercetin promotes the reaction [Ethanol results in increased activity of HMOX1 protein]]] (PMID 17433488)
- [Paraquat co-treated with Quercetin] results in increased expression of HMOX1 mRNA (PMID 22996356)
- pyrazolanthrone inhibits the reaction [Quercetin inhibits the reaction [Acetaminophen results in decreased expression of HMOX1 mRNA]] (PMID 25881548)
- pyrazolanthrone inhibits the reaction [Quercetin results in increased expression of HMOX1 mRNA] (PMID 25881548)
- pyrazolanthrone inhibits the reaction [Quercetin results in increased expression of HMOX1 protein] (PMID 25881548)
- [Quercetin co-treated with Paraquat] results in increased expression of HMOX1 protein (PMID 22996356)
- Quercetin inhibits the reaction [Acetaminophen results in decreased expression of HMOX1 mRNA] (PMID 25881548)
- Quercetin inhibits the reaction [tert-Butylhydroperoxide results in decreased expression of HMOX1 protein] (PMID 27050144)
- Quercetin promotes the reaction [Ethanol results in increased activity of HMOX1 protein] (PMID 17433488)
- SB 203580 inhibits the reaction [Quercetin promotes the reaction [Ethanol results in increased activity of HMOX1 protein]] (PMID 17433488)
- SB 203580 inhibits the reaction [Quercetin results in increased activity of HMOX1 protein] (PMID 17433488)
- SB 203580 inhibits the reaction [Quercetin results in increased expression of HMOX1 mRNA] (PMID 25881548, 27454768)
- SB 203580 promotes the reaction [2-(2-amino-3-methoxyphenyl)-4H-1-benzopyran-4-one inhibits the reaction [Quercetin promotes the reaction [Ethanol results in increased activity of HMOX1 protein]]] (PMID 17433488)
- Quercetin inhibits the reaction [Histamine results in increased expression of HRH1 mRNA] (PMID 23333628)
- Quercetin inhibits the reaction [Tetradecanoylphorbol Acetate results in increased expression of HRH1 mRNA] (PMID 23333628)
- [Quercetin co-treated with NAD] binds to HSD11B1 protein (PMID 25526675)
- HSF1 protein results in increased susceptibility to Quercetin (PMID 27041924)
- Quercetin inhibits the reaction [Oxygen deficiency results in increased expression of HSF1 mRNA] (PMID 11424089)
- Quercetin inhibits the reaction [squamosamide results in increased expression of HSF1 protein modified form] (PMID 21295016)
- Quercetin inhibits the reaction [polaprezinc results in increased expression of HSP27 protein] (PMID 17036391)
- HSPA1A mutant form results in increased susceptibility to Quercetin (PMID 24126416)
- HSPA1A mutant form results in increased susceptibility to [Quercetin co-treated with Temozolomide] (PMID 24126416)
- [Quercetin co-treated with Ascorbic Acid] results in increased expression of HSPA1A mRNA (PMID 17639512)
- [Cisplatin co-treated with Quercetin] results in increased expression of HSPA5 mRNA (PMID 27514524)
- HSPA5 protein inhibits the reaction [Quercetin results in increased expression of MAPK8 protein modified form] (PMID 19017364)
- HSPA5 protein inhibits the reaction [Quercetin results in increased expression of MAPK9 protein modified form] (PMID 19017364)
- HSPA5 protein results in decreased susceptibility to Quercetin (PMID 19017364)
- Quercetin inhibits the reaction [Calcimycin results in increased expression of HSPA5 mRNA] (PMID 19428936)
- Quercetin inhibits the reaction [Calcimycin results in increased expression of HSPA5 protein] (PMID 19428936)
- Quercetin inhibits the reaction [Thapsigargin results in increased expression of HSPA5 mRNA] (PMID 19428936)
- Quercetin inhibits the reaction [Thapsigargin results in increased expression of HSPA5 protein] (PMID 19428936)
- Quercetin inhibits the reaction [Tunicamycin results in increased expression of HSPA5 mRNA] (PMID 19428936)
- Quercetin inhibits the reaction [Tunicamycin results in increased expression of HSPA5 protein] (PMID 19428936)
- Quercetin inhibits the reaction [zearalenol results in increased expression of HSPA5 protein] (PMID 26584763)
- HSPB1 mutant form results in increased susceptibility to Quercetin (PMID 24126416)
- HSPB1 mutant form results in increased susceptibility to [Quercetin co-treated with Temozolomide] (PMID 24126416)
- [Quercetin co-treated with Ascorbic Acid] results in increased expression of HSPB1 mRNA (PMID 17639512)
- Quercetin inhibits the reaction [iroxanadine promotes the reaction [Oxygen affects the expression of HSPB1 protein]] (PMID 15583868)
- Quercetin inhibits the reaction [iroxanadine promotes the reaction [Oxygen affects the expression of HSPD1 protein]] (PMID 15583868)
- [Arsenic Trioxide co-treated with Quercetin] affects the localization of HTRA2 protein (PMID 18359480)
- Quercetin inhibits the reaction [[IL1B protein co-treated with TNF protein co-treated with IFNG protein] results in increased expression of ICAM1 protein] (PMID 18394220)
- Quercetin inhibits the reaction [IL1B protein results in increased expression of ICAM1 mRNA] (PMID 18982426)
- Quercetin inhibits the reaction [IL1B protein results in increased expression of ICAM1 protein] (PMID 18982426)
- Quercetin inhibits the reaction [[lipopolysaccharide, E coli O55-B5 co-treated with TNF protein] results in increased expression of ICAM1 mRNA] (PMID 17880982)
- Quercetin inhibits the reaction [[lipopolysaccharide, E coli O55-B5 co-treated with TNF protein] results in increased expression of ICAM1 protein] (PMID 17880982)
- Quercetin inhibits the reaction [Lipopolysaccharides results in increased expression of ICAM1 mRNA] (PMID 27454768)
- Quercetin inhibits the reaction [Lipopolysaccharides results in increased expression of ICAM1 protein] (PMID 27454768)
- Quercetin inhibits the reaction [Lysophosphatidylcholines results in increased expression of ICAM1 mRNA] (PMID 27257344)
- Quercetin inhibits the reaction [Tetradecanoylphorbol Acetate results in increased expression of ICAM1 mRNA] (PMID 10484327)
- Quercetin inhibits the reaction [Tetradecanoylphorbol Acetate results in increased expression of ICAM1 protein] (PMID 10484327)
- Quercetin inhibits the reaction [TNF protein results in increased expression of ICAM1 mRNA] (PMID 10484327, 15113938, 18489909)
- Quercetin inhibits the reaction [TNF protein results in increased expression of ICAM1 protein] (PMID 10484327, 14628445, 15113938)
- [Quercetin co-treated with Ascorbic Acid] results in increased expression of IER3 mRNA (PMID 17639512)
- Quercetin inhibits the reaction [[IL1B protein co-treated with TNF protein co-treated with IFNG protein] results in increased expression of NOS2 protein] (PMID 18394220)
- Quercetin inhibits the reaction [[IL1B protein co-treated with TNF protein co-treated with IFNG protein] results in increased expression of PTGS2 protein] (PMID 18394220)
- Quercetin inhibits the reaction [[IL1B protein co-treated with TNF protein co-treated with IFNG protein] results in increased expression of SELE protein] (PMID 18394220)
- Quercetin inhibits the reaction [[IL1B protein co-treated with TNF protein co-treated with IFNG protein] results in increased expression of VCAM1 protein] (PMID 18394220)
- Quercetin inhibits the reaction [[Lipopolysaccharides co-treated with IFNG protein] results in increased abundance of Nitric Oxide] (PMID 22698256)
- Quercetin inhibits the reaction [[TNF protein co-treated with IFNG protein] results in increased phosphorylation of MAPK1 protein] (PMID 21756928)
- Quercetin inhibits the reaction [[TNF protein co-treated with IFNG protein] results in increased phosphorylation of MAPK3 protein] (PMID 21756928)
- Quercetin inhibits the reaction [[TNF protein co-treated with IFNG protein] results in increased phosphorylation of RELA protein] (PMID 21756928)
- Quercetin inhibits the reaction [[TNF protein co-treated with IL1B protein co-treated with IFNG protein] inhibits the reaction [Glucose results in increased secretion of INS1 protein]] (PMID 23138875)
- Quercetin inhibits the reaction [[IGF1 protein co-treated with Estradiol] results in increased expression of JUN protein] (PMID 17458902)
- Quercetin affects the reaction [[Fatty Acids co-treated with INS protein] affects the phosphorylation of IGF1R protein] (PMID 24648896)
- Quercetin inhibits the reaction [nickel chloride results in increased phosphorylation of IKBKB protein] (PMID 30016632)
- Quercetin inhibits the reaction [Palmitates results in increased phosphorylation of IKBKB protein] (PMID 23504962)
- Quercetin inhibits the reaction [nickel chloride results in increased expression of IL10 protein] (PMID 30016632)
- [Quercetin co-treated with dinitrophenyl-human serum albumin conjugate] affects the secretion of IL13 protein (PMID 31672514)
- Quercetin inhibits the reaction [Lipopolysaccharides results in increased secretion of IL18 protein] (PMID 34791735)
- Quercetin inhibits the reaction [NLRP3 protein promotes the reaction [Lipopolysaccharides results in increased secretion of IL18 protein]] (PMID 34791735)
- Quercetin promotes the reaction [Acetylcysteine inhibits the reaction [Lipopolysaccharides results in increased secretion of IL18 protein]] (PMID 34791735)
- Quercetin inhibits the reaction [IL1A protein results in increased expression of PRKCQ protein modified form] (PMID 16532021)
- Quercetin inhibits the reaction [IL1A protein results in increased secretion of IL6 protein] (PMID 16532021)
- Quercetin inhibits the reaction [Lipopolysaccharides results in increased expression of IL1A mRNA] (PMID 17929310)
- Quercetin inhibits the reaction [Benzo(a)pyrene results in increased secretion of IL1B protein] (PMID 21447443)
- Quercetin inhibits the reaction [beta Carotene promotes the reaction [Benzo(a)pyrene results in increased secretion of IL1B protein]] (PMID 21447443)
- Quercetin inhibits the reaction [Glucose results in increased expression of IL1B mRNA] (PMID 19557821)
